# Rimantadine Drug Metabolism (SMP0130800, PW132468)

Organism: Homo sapiens
Category: Metabolite Pathway / Metabolic

## Summary
Rimantadine is a drug that is not metabolized by the human body as determined by current research and biotransformer analysis. Rimantadine passes through the liver and is then excreted from the body mainly through the kidney.

## Proteins
Solute carrier organic anion transporter family member 1B1 (SLCO1B1, Q9Y6L6)

## Compounds and other labels in the diagram
Liver; Rimantadine

## References
PMID 29126136, PMID 10358072, PMID 10601278, PMID 10644574